DNA-directed RNA polymerase II subunit RPB3 (gene POLR2C, UniProt P19387, HMDBP11920, locus 16q13-q21); also called RNA polymerase II subunit 3, RNA polymerase II subunit B3, DNA-directed RNA polymerase II 33 kDa polypeptide, DNA-directed RNA polymerase II subunit C, RPB31, RPB33

Organism: Homo sapiens
Specific function: DNA-dependent RNA polymerase catalyzes the transcription of DNA into RNA using the four ribonucleoside triphosphates as substrates. Component of RNA polymerase II which synthesizes mRNA precursors and many functional non-coding RNAs. Pol II is the central component of the basal RNA polymerase II transcription machinery. It is composed of mobile elements that move relative to each other. RPB3 is part of the core element with the central large cleft and the clamp element that moves to open and close the cleft (By similarity).

Reactions
reaction R00435 (experimental data)
reaction R00441 (experimental data)
reaction R00442 (experimental data)
reaction R00443 (experimental data)

Pathways
Epstein-Barr virus infection (map05169); Huntington disease (map05016); Purine metabolism (map00230); Pyrimidine metabolism (map00240); RNA polymerase (map03020)

Associated metabolites
Adenosine triphosphate; Pyrophosphate; Guanosine triphosphate; Cytidine triphosphate; Uridine triphosphate

Gene Ontology
Biological process: mRNA splicing, via spliceosome; 7-methylguanosine mRNA capping; transcription-coupled nucleotide-excision repair; transcription elongation from RNA polymerase II promoter; positive regulation of viral transcription; transcription initiation from RNA polymerase II promoter; viral reproduction
Cellular component: cytoplasm; microtubule cytoskeleton; DNA-directed RNA polymerase II, core complex
Molecular function: DNA-directed RNA polymerase activity; DNA binding